Organism: Pseudomonas aeruginosa PAO1
Source: PAMDB

Proteins:
probable lauroyl acyltransferase (PA3242); 2-OH-lauroyltransferase (PA0011)

Metabolites:
(KDO)2-lipid+A; alpha-Kdo-(2-%3e4)-alpha-Kdo-(2-%3e6)-lipid+IVA; (KDO)2-(lauroyl)-lipid+IVA

Pathway: (KDO) 2 -lipid A biosynthesis I (KDO-LIPASYN-PWY)